Type: synthetic organic

Targets:
1. protein tyrosine phosphatase non-receptor type 11 [PTPN11] (inhibitor, inhibition, non-selective; pKi 6.2; human; PMID 19233845)
2. RTP Type O [PTPRO] (inhibitor, inhibition, non-selective; pKi 6.9; human; PMID 19233845)

Ligand: compound 1 [PMID: 19233845]